IclR regulon
Yersinia pestis KIM, RegPrecise 3

Biological process: Glyoxylate bypass
Effector: Pyruvate; Glyoxylate
Regulator family: IclR
Regulator locus tag: y0019
Regulog: IclR - Enterobacteriales
Regulator type: Transcription factor
Regulation mode: repressor
Size: 3 genes in 1 operons
Method: comparative genomics reconstruction; positions are relative to the first gene's start codon

Regulated operons:
Operon aceB-aceA-aceK
  Site: AAAATGGAAATCGTTTTTGATTTT at -147 (score 8.2)
  aceB (y0015): malate synthase A
  aceA (y0016): isocitrate lyase
  aceK (y0018): bifunctional isocitrate dehydrogenase kinase/phosphatase protein
